Text mining of the figure suggests these Homo sapiens genes: LZTR1, SOCS1, SOCS3, TF, IRF9, MAVS, IRF3, JAK1, STAT2, STAT1, IRF7, TRAF3, TBK1, TYK2, OASL, TRIM25, IFITM3, IFIT1

Caption: Proposed roles of RSV NS proteins in suppression of host innate immune responses. NS1 and NS2 can target different proteins that are necessary for the host antiviral immune response. (A) The existence of an NS degradasome (NSD) complex encompassing NS1 and NS2 together with several host factors in RSV-infected cells has been proposed. The NSD might be involved in the degradation of RIG-I, TRAF3, IKKε, IRF3, IRF7, and STAT2. (B) The binding of RIG-I to MAVS is abrogated by both NS proteins, where NS1 interacts with MAVS and NS2 targets RIG-I. This results in a cooperative suppression of downstream MAVS signaling. (C) NS1 interacts with TRIM25, which is responsible for ubiquitination and subsequent activation of RIG-I. (D) NS2 binds to MDA5, which is then less available for binding to MAVS. (E) NS1 can directly interact with both IRF3 and its coactivator CBP, attenuating the interaction between the latter two. This results in decreased recruitment of IRF3 to the IFN-β promoter, inhibiting IFN-β synthesis. In addition, NS1 and NS2 might also disrupt the activation and nuclear shuttling of IRF3. In combination with NSD targeting IRF7, these observations all result in decreased transcription of type I and III IFNs. (F) NS1 and NS2 activate the PI3K/AKT pathway, subsequently leading to NF-κB activation. NF-κB is involved in the transcription of anti-apoptotic genes. (G) NS1 and NS2 induce expression of SOCS1 and SOCS3, leading to inhibition of JAK activity and downstream signaling. (H) Decreased STAT2 expression levels are observed upon expression of NS1 and NS2. In addition, STAT2 seems to be a substrate of the NSD complex, leading to impaired JAK/STAT signaling and reduced transcription of ISGs. (I) Ectopic expression of NS1 results in reduced protein levels of the antiviral ISG products OASL, IFIT1, and IFITM3. (J) Nuclear NS1 colocalizes with the Mediator complex and associates with chromatin, resulting in suppressed transcription of IFN-induced antiviral genes. AKT, protein kinase B; CBP, CREB-binding protein; NSD, NS degradasome complex; IFN, interferon; IFIT1, interferon-induced protein with tetratricopeptide repeats 1; IFITM3, interferon-induced transmembrane protein 3; IRF3, interferon regulatory factor 3; IRF7, interferon regulatory factor 7; IRF9, interferon regulatory factor 9; ISG, interferon-stimulated gene; JAK1, Janus kinase 1; MAVS, mitochondrial antiviral-signaling protein; MDA5, melanoma differentiation-associated protein 5; NF-κB, nuclear factor-kappa B; OASL, 2′-5′ oligoadenylate synthetase-like protein; PI3K, phosphatidylinositol 3-kinase; RE, regulatory element; RIG-I, retinoic-acid-inducible gene-I; RNA pol II; RNA polymerase II; RSV, respiratory syncytial virus; STAT1/2, signal transducer and activator of transcription TBK1, tank binding kinase 1; TF, transcription factor; TRAF3, tumor necrosis factor receptor-associated factor 3; TRIM25, tripartite motif-containing protein 25; and TYK2, tyrosine kinase 2. Figure created with BioRender software (BioRender.com (accessed on 13 January 2022)).
Paper: How RSV Proteins Join Forces to Overcome the Host Innate Immune Response. Tessa Van Royen, et al. Viruses. 2022 Feb;14(2):419. PMC8874859, F4
Pathway figure: How RSV Proteins Join Forces to Overcome the Host Innate Immune Response
